Pathway figure: Interplay between UPR signaling and autophagy regulation during viral infection
Paper: Hijacking the unfolded protein response (UPR) pathway: Balancing viral infection and host cell survival. Haoyu Chen, et al. J Biol Chem. 2026 Jan;302(1). PMC12800702, F4
Automatic matches of the figure's words to Homo sapiens gene names (unchecked): ATF6, EIF2A, ATF4, ATF5

Caption: Interplay between UPR signaling and autophagy regulation during viral infection. Viral infection triggers ER stress, activating UPR pathways that are directly linked to the induction of autophagy. Signaling from core UPR branches, such as the PERK pathway, via eIF2α phosphorylation and ATF4 translation, and the IRE1 pathway, through effectors like JNK, converges to initiate autophagy. This process, however, has a dual role in viral infection. On one hand, it can act as a host defense mechanism ("Inhibit virus replication"), targeting viral components for degradation in a process known as xenophagy. On the other hand, many viruses have evolved to subvert this response ("Help virus replication"). This is exemplified by viruses like HCV, DENV, and FMDV, which are shown to induce or manipulate autophagy to create membranous scaffolds for their replication complexes and enhance overall viral production
